G6PD (Homo sapiens): relations recorded in HumanCyc
These relations were computed from reaction records, so a cited paper may support only one of the underlying steps.

G6PD catalyses a step that follows the step catalysed by ADPGK [PMID 5666113, 8119488, 10745013, 22219026, 23168256, 24066844]; GCK [PMID 1871135, 5666113, 7150652, 8119488, 8325892, 8786021 and 7 more]; HK1 [PMID 1637300, 1871135, 4382012, 5666113, 7150652, 8119488 and 10 more]; HK2 [PMID 1871135, 2177945, 4382012, 5666113, 7150652, 8119488 and 11 more]; HK3 [PMID 1871135, 4382012, 5666113, 7150652, 8119488, 8325892 and 10 more]; HKDC1 [PMID 1871135, 4382012, 5666113, 7150652, 8119488, 8325892 and 9 more]; PGM1 [PMID 2533352, 4382012, 4829444, 8119488, 13575411]; PGM2 [PMID 2533352, 4382012, 4829444, 8119488, 13575411].